MALRD1 (Homo sapiens): relations recorded in Comparative Toxicogenomics Database

MALRD1 is affected by O-methyleugenol [PMID 32234424]; aflatoxin B1 [PMID 30157460, 32234424]; benzo[a]pyrene [PMID 30157460]; benzo[e]pyrene [PMID 30157460]; diallyl disulfide [PMID 36758788]; leflunomide [PMID 28988120]; methapyrilene [PMID 30157460]; sodium arsenite [PMID 29301061].